Relations of Homo sapiens PIGCP1 in Comparative Toxicogenomics Database, through Pathway Commons

PIGCP1 is affected by sodium arsenite [PMID 34032870].